S-adenosylmethioninamine biosynthesis in Thermotoga maritima (strain ATCC 43589 / DSM 3109 / JCM 10099 / NBRC 100826 / MSB8)

Class: Amine and polyamine biosynthesis

Sub-pathway: S-adenosylmethioninamine from S-adenosyl-L-methionine
Step 1 of 1: S-adenosylmethionine decarboxylase proenzyme, gene speH (TM_0655), UniProt Q9WZC3, EC 4.1.1.50
  S-adenosyl-L-methionine + H(+) = S-adenosyl 3-(methylsulfanyl)propylamine + CO2 [RHEA:15981]
  Cofactors: pyruvate
  Function: Catalyzes the decarboxylation of S-adenosylmethionine to S-adenosylmethioninamine (dcAdoMet), the propylamine donor required for the synthesis of the polyamines spermine and spermidine from the diamine putrescine.
